7-Methylguanosine 5'-phosphate (cpd02481) in ModelSEED biochemistry

formula C11H15N5O8P, charge -1, mass 377.0; SMILES C[n+]1cn([C@@H]2O[C@H](COP(=O)([O-])[O-])[C@@H](O)[C@H]2O)c2nc(N)[nH]c(=O)c21; InChIKey AOKQNZVJJXPUQA-KQYNXXCUSA-M

Synonyms: 7-methyl-5'-O-phosphonatoguanosine; 7-methylguanosine 5'-phosphate anion; 7-methylguanosine-5'-phosphate; N7-methyl-GMP; N7-methyl-guanosine-5'-phosphate; N7-methyl-guanosine-phosphate; N7-methylguanosine 5'-phosphate; N(7)-methyl-GMP

KEGG C03998; MetaCyc 7-METHYLGUANOSINE-5-PHOSPHATE; ChEBI 58285

Formed in:
- H2O + 7-Methylguanosine 5'-triphospho-5'-polynucleotide <=> 7-Methylguanosine 5'-phosphate + Polynucleotide (rxn06668, EC 3.6.1.59)
- H2O + 7-Methylguanosine 5'-diphosphate => Phosphate + H+ + 7-Methylguanosine 5'-phosphate (rxn16717, EC 3.6.1.59)
- H2O + m7G5-pppR-mRNAs <=> 2 H+ + 7-Methylguanosine 5'-phosphate + mRNAs-with-5-diphosphate (rxn23194, EC 3.6.1.59)
- H2O + 7-METHYLGUANOSINE-ETCETERA-POLYNUCLEOTID <=> 7-Methylguanosine 5'-phosphate + Polynucleotide-Holder (rxn27975, EC 3.6.1.30)
- H2O + 7-Methylguanosine 5'-triphospho-5'-polynucleotide <=> H+ + 7-Methylguanosine 5'-phosphate + Polynucleotide 5'-diphosphate (rxn39459)
- H2O + m7G5-pppR-mRNAs <=> H+ + 7-Methylguanosine 5'-phosphate + CPD-8630 (rxn41044, EC 3.6.1.59)
- H2O + 7-methyl-GTP => PPi + 2 H+ + 7-Methylguanosine 5'-phosphate (rxn41424)
- H2O + a 5'-end (N(7)-methyl 5'-triphosphoguanosine)-(purine-ribonucleoside) in mRNA <=> 2 H+ + 7-Methylguanosine 5'-phosphate + a 5'-end diphospho-(purine-ribonucleoside) in mRNA (rxn50607)
- H2O + a 5'-end (N(7)-methyl 5'-triphosphoguanosine)-ribonucleoside in mRNA <=> 2 H+ + 7-Methylguanosine 5'-phosphate + a 5'-end diphospho-ribonucleoside in mRNA (rxn55853)
- H2O + m7G5-pppR-mRNAs <=> H+ + 7-Methylguanosine 5'-phosphate + a diphospho-5'-ribonucleotide-[mRNA] (rxn60183)
Consumed in:
- H2O + 7-Methylguanosine 5'-phosphate => Phosphate + 7-methylguanosine (rxn40317)
- H2O + 7-Methylguanosine 5'-phosphate => Phosphate + 7-methylguanosine (rxn45981)